selinene biosynthesis

Organisms with evidence: Citrus x microcarpa, Ocimum basilicum, Abies grandis
Source: PlantCyc 17.0

Identifier: PWY-6294
Pathway class: Sesquiterpenoid Biosynthesis
Linked pathways: (2E,6E)-farnesyl pyrophosphate -> trans, trans-farnesyl pyrophosphate biosynthesis
Expected taxonomic range: cellular organisms
References: PMID 15516500

Summary:
Selinene is a cyclic sesquiterpene and several stereo isomeric forms are availble in plants. It forms a major component in celery oil. Alpha, beta, 7-epi-, 6-epi selinene are some of the forms that have been isolated and synthesized. The autooxidation of Beta-selinene is known to posses antimalarial properties. The biotransformation of this compound has been studied with the use of a plant fungus Glomerula cingulate.

Reactions in order:
1. (2E,6E)-farnesyl pyrophosphate => β-selinene + pyrophosphate (EC 4.2.3.66; RXN-10685)
   enzyme: β-selinene cyclase [Citrus x microcarpa], encoded by BSC. Note: A protein was purified from the peripheral flavedo of immature calamondin (Citrofortunella mitis) fruits. The protein was a sesquiterpene cyclase that was shown to catalyze the conversion of FPP to β-selinene
   enzyme: selinene synthase [Ocimum basilicum], encoded by SES; evidence: PMID 15516500. Note: A cDNA clone was isolated from the peltate glands of Ocimum cultivars and the cDNA was bound o macroarray filters and hybridized with labelled cDNA. The gene named SES was highly expressed in the cultivars that had high leveles of alpha and beta selinene. The enzyme was functionally characterized and catalyzed the conversion of FPP and formed several products including alpha selinene, beta selinene, 6-epi-selinene and nordiol.
2. (2E,6E)-farnesyl pyrophosphate => α-selinene + pyrophosphate (EC 4.2.3.198; RXN-8587)
   enzyme: α-selinene synthase [Abies grandis], encoded by f-δsel1 (AG4); evidence: PMID 9442047. Note: δ-Selinene synthase is primarily involved in the biosynthesis of sesquiterpenes in Abies grandis (Grand Fir) but has been shown to produce a range of monoterpenes when incubated in the presence of geranyl diphosphate. Sesquiterpenes detected (in decreasing amounts): (+)-δ-selinene (25.3%), (E,E)-germacrene B (17.4%), guaia-6,9-diene (9.7%), germacrene A (6.7%), (+)-δ-amorphene (6.4%), germacrene C (3.4%), (-)-α-amorphene (2.7%), α-selinene (1.7%), (-)-β-caryophyllene (1.5%), (+)-δ-cadinene (1.4%), (Z,E)-germacrene B (1.3% tentative assignment), seli-3,7(11)-diene (1.2%), (-)-germacrene D (0.8%), α-humulene (0.7%), (S)-β-bisabolene (0.7%), sibirene (0.7%), α-guaiene (0.2%), (+)-α-cadinene (0.2%), α-ylangene (0.1%) and α-copaene (0.1%). Several additional unknown sesquiterpenes were detected in minor amounts (less than 1%). Monoterpenes detected (in decreasing amounts): (4S)-limonene (41.2%), (Z)-β-ocimene (22.4%), β-myrcene (15.1%), terpinolene (9.3%), (E)-β-ocimene (6.0%), α-terpinene (3.6%), γ-terpinene (2.4%) and several others detected in minor amounts (less than 1%).
   enzyme: selinene synthase [Ocimum basilicum], encoded by SES; evidence: PMID 15516500. Note: A cDNA clone was isolated from the peltate glands of Ocimum cultivars and the cDNA was bound o macroarray filters and hybridized with labelled cDNA. The gene named SES was highly expressed in the cultivars that had high leveles of alpha and beta selinene. The enzyme was functionally characterized and catalyzed the conversion of FPP and formed several products including alpha selinene, beta selinene, 6-epi-selinene and nordiol.

Genes (3): BSC, SES, f-δsel1
